MNXR204381: reaction in the MetaNetX namespace

Reaction: D-glucuronate + carboxyibuprofen = S-carboxy ibuprofen glucuronide + H(+) + H2O
Mass and charge balanced.
Compounds:
- D-glucuronate (MNXM1105765; chebi:58720), C6H9O7, charge -1, SMILES O=C([O-])[C@H]1OC(O)[C@H](O)[C@@H](O)[C@@H]1O
- carboxyibuprofen (MNXM153165; chebi:133199), C13H16O4, charge 0, SMILES CC(CC1=CC=C(C(C)C(=O)O)C=C1)C(=O)O
- S-carboxy ibuprofen glucuronide (MNXM1560573; vmhM:caribupglu_S), C19H22O10, charge -2, SMILES CC(CC1=CC=C(C(C)C(=O)OC2OC(C(=O)[O-])C(O)C(O)C2O)C=C1)C(=O)[O-]
- H(+) (MNXM1; mnx:PROTON), H, charge 1, SMILES [H+]
- H2O (WATER; mnx:WATER), H2O, charge 0, SMILES [H]O[H]

The same reaction in each source database:
- VMH CARIBUP_S_GLCAASE: Water + S-carboxy ibuprofen glucuronide => h + D-glucuronate + S-carboxy ibuprofen
- VMH CARIBUP_S_GLCAASEe: Water + S-carboxy ibuprofen glucuronide => D-glucuronate + h + S-carboxy ibuprofen
- VMH CARIBUP_S_GLCAASEepp: Water + S-carboxy ibuprofen glucuronide => D-glucuronate + h + S-carboxy ibuprofen
